Organism: Homo sapiens
Category: Metabolite Pathway / Drug Action

Summary
Naloxone (also known as Narcan) is a competitive antagonist of mu-type opioid receptor in the central nervous system (CNS). Naloxone is also a type of medication that are used for manage opioid or alcohol dependence. Binding of naloxone can prevent the effects that caused by endogenous opioids, which results in antagonization of effects of opiates such as respiratory depression or drug craving. In recent study, naloxone shows that it can also bind to kappa and gamma-opioid receptors.

Reactions and transport
1. Transport: Potassium [Cytoplasm] => Potassium [Extracellular Space]; transporter: Nicotinic Acetylcholine Receptor (CHRNB2, CHRNA4), Voltage Gated Potassium Channel (KCND2, KCNIP2)
2. Transport: Sodium [Extracellular Space] => Sodium [Cytoplasm]; transporter: Sodium channel (SCN10A, SCN1B), Nicotinic Acetylcholine Receptor (CHRNB2, CHRNA4)
3. Transport: Calcium [Extracellular Space] => Calcium [Cytoplasm]; transporter: L type Calcium channel (CACNA2D2, CACNB1, CACNA1A), Nicotinic Acetylcholine Receptor (CHRNB2, CHRNA4), Glutamate receptor ionotropic (GRIN3A, GRIN2A, GRIN1)
4. Transport: Norepinephrine => Norepinephrine [Extracellular Space]
5. Transport: Sodium [Extracellular Space] + Norepinephrine [Extracellular Space] => Norepinephrine + Sodium; transporter: Sodium-dependent noradrenaline transporter (SLC6A2)
6. Transport: Serotonin => Serotonin [Extracellular Space]
7. Transport: Sodium [Extracellular Space] + Serotonin [Extracellular Space] => Serotonin + Sodium; transporter: Sodium-dependent serotonin transporter (SLC6A4)
8. Transport: Sodium [Extracellular Space] + Dopamine [Extracellular Space] => Dopamine + Sodium; transporter: Sodium-dependent dopamine transporter (SLC6A3)
9. Transport: Dopamine => Dopamine [Extracellular Space]
10. Adenosine triphosphate [Neuron, Cytoplasm] + Water [Neuron, Cytoplasm] + 3 Sodium [Neuron, Cytoplasm] + 2 Potassium [Neuron, Extracellular Space] => Adenosine diphosphate [Neuron, Cytoplasm] + Phosphate [Neuron, Cytoplasm] + 3 Sodium [Neuron, Extracellular Space] + 2 Potassium [Neuron, Cytoplasm]; enzyme: Sodium/potassium ATPase (ATP1A3, ATP1A2, FXYD2, ATP1B3, ATP1A4, ATP1B2, ATP1B1, ATP1A1) in Cell Membrane; EC 3.6.3.9
11. Pro-opiomelanocortin (POMC) => Beta-endorphin (POMC); enzyme: Neuroendocrine convertase 2 (PCSK2); EC 3.4.21.94
12. Transport: Beta-endorphin (POMC) => Beta-endorphin (POMC) [Extracellular Space]

Regulation
Activation (+): Norepinephrine activation of Alpha-1A adrenergic receptor; Alpha-1A adrenergic receptor (ADRA1A) [Cell Membrane]; Norepinephrine [Extracellular Space]
Activation (+): Dopamine activation of dopamine receptor; Dopamine [Extracellular Space]; D(1A) dopamine receptor (DRD1) [Cell Membrane]
Inhibition (-): Naloxone inhibition of Mu-type opioid receptor; Mu-type opioid receptor (OPRM1); Naloxone
Activation (+): Beta-Endorphin activation of Mu-Type Receptor; Beta-endorphin (POMC) [Extracellular Space]; Mu-type opioid receptor (OPRM1) [Cell Membrane]
Activation (+): Serotonin activate of 5-hydroxytryptamine receptor 1A; 5-hydroxytryptamine receptor 1A (HTR1A) [Cell Membrane]; Serotonin [Extracellular Space]

Linked pathways
Naloxone inhibition of Mu-type opioid receptor; Beta-Endorphin activation of Mu-Type Receptor; Serotonin activate of 5-hydroxytryptamine receptor 1A; Norepinephrine activation of Alpha-1A adrenergic receptor; Dopamine activation of dopamine receptor

Proteins
Sodium/potassium-transporting ATPase subunit alpha-3 (ATP1A3, P13637); Alpha-1A adrenergic receptor (ADRA1A, P35348); Glutamate [NMDA] receptor subunit 3A (GRIN3A, Q8TCU5); Sodium channel subunit beta-1 (SCN1B, Q07699); ATPase, (Na+)/K+ transporting, beta 4 polypeptide (B7ZKV8); Beta-endorphin (POMC, P01203); Sodium channel protein type 10 subunit alpha (SCN10A, Q9Y5Y9); Sodium/potassium-transporting ATPase subunit gamma (FXYD2, P54710); Sodium/potassium-transporting ATPase subunit beta-3 (ATP1B3, P54709); Sodium-dependent noradrenaline transporter (SLC6A2, P23975); Neuroendocrine convertase 2 (PCSK2, P16519); Neuronal acetylcholine receptor subunit alpha-4 (CHRNA4, P43681); Pro-opiomelanocortin (POMC, P01189); D(1A) dopamine receptor (DRD1, P21728); Neuronal acetylcholine receptor subunit beta-2 (CHRNB2, P17787); Sodium-dependent serotonin transporter (SLC6A4, P31645); Sodium/potassium-transporting ATPase subunit beta-1 (ATP1B1, P05026); Sodium/potassium-transporting ATPase subunit beta-2 (ATP1B2, P14415); Sodium/potassium-transporting ATPase subunit alpha-4 (ATP1A4, Q13733); Sodium/potassium-transporting ATPase subunit alpha-1 (ATP1A1, P05023); Voltage-dependent calcium channel subunit alpha-2/delta-2 (CACNA2D2, Q9NY47); Sodium-dependent dopamine transporter (SLC6A3, Q01959); Voltage-dependent P/Q-type calcium channel subunit alpha-1A (CACNA1A, O00555); Mu-type opioid receptor (OPRM1, P35372); Glutamate [NMDA] receptor subunit zeta-1 (GRIN1, Q05586); 5-hydroxytryptamine receptor 1A (HTR1A, P08908); Voltage-dependent L-type calcium channel subunit beta-1 (CACNB1, Q02641); Kv channel-interacting protein 2 (KCNIP2, Q9NS61); Glutamate [NMDA] receptor subunit epsilon-1 (GRIN2A, Q12879); Potassium voltage-gated channel subfamily D member 2 (KCND2, Q9NZV8); Sodium/potassium-transporting ATPase subunit alpha-2 (ATP1A2, P50993)

Metabolites
Adenosine diphosphate; Adenosine triphosphate; Calcium; Dopamine; Naloxone; Norepinephrine; Phosphate; Potassium; Serotonin; Sodium; Water

References
PMID 2841104, PMID 7905839, PMID 7957926, PMID 7891175, PMID 11176968, PMID 10049321, PMID 8898206, PMID 1385409, PMID 1309651, PMID 7916667, PMID 9880589, PMID 10766861, PMID 10762351, PMID 9839820, PMID 16641997, PMID 21248752, PMID 7851891, PMID 19710327

Pathway: Naloxone Action Pathway (SMP0000688, PW000665)